Enzyme: nocardicin A epimerase
EC 5.1.1.14
Class: Isomerases > Racemases and epimerases > Acting on amino acids and derivatives
Systematic name: nocardicin-C epimerase
Also called: isonocardicin A epimerase; nocJ (gene name)

Reaction
(1) isonocardicin C = nocardicin C
(2) isonocardicin A = nocardicin A

Reactions in KEGG
Isonocardicin C <=> Nocardicin C (R10883)
Isonocardicin A <=> Nocardicin A (R03073)

Substrates
isonocardicin C; isonocardicin A

Products
nocardicin C; nocardicin A

Pathways
Monobactam biosynthesis (map00261)
Metabolic pathways (map01100)
Biosynthesis of secondary metabolites (map01110)

Comment
Requires pyridoxal 5'-phosphate. The enzyme, characterized from the bacterium Nocardia uniformis, is involved in the biosynthesis of the monolactam antibiotic nocardicin A. It catalyses the epimerization of the amino group at position 9' from (S)- configuration to (R)-. The enzyme can act on both isonocardicin A and isonocardicin C, but the in vivo substrate appears to be the latter [3].

Orthologs
nocardicin-A epimerase (nocJ, K19105)

History
EC 5.1.1.14 created 1992, modified 2016

References
Wilson BA et al. Cell-free biosynthesis of nocardicin A from nocardicin E and S-adenosylmethionine. J Am Chem Soc 110:8238-8239 (1988)
Kelly WL and Townsend CA. Mutational analysis and characterization of nocardicin C-9' epimerase. J Biol Chem 279:38220-7 (2004) PMID:15252031
Kelly WL and Townsend CA. Mutational analysis of nocK and nocL in the nocardicin a producer Nocardia uniformis. J Bacteriol 187:739-46 (2005) PMID:15629944
